Candidate Homo sapiens genes, from OCR of the figure and alias matching: NODAL, BMP4, IGF2, FGF2, GRB2, FRS2, SMAD1, SMAD5, SMAD2, SMAD4, PKD1, TBX3, MYC, SOX2, NANOG, TCF3, APC, CTNNB1

Caption: Lipids (FA, fatty acid) enhance ERK activity by increasing ERK phosphorylation (p-ERK elevation). The ERK signaling pathway, in turn, modulates TBX3 expression, where TBX3 acts as a transcriptional regulator for Nanog expression. Lipids can also engage with additional signaling pathways that impact Nanog expression, thereby influencing the pluripotency state of ESCs
Paper: The role of lipids in genome integrity and pluripotency. Qiyu Tian, et al. Biochem Soc Trans. 2024 Apr 24;52(2). PMC11088914, F3
Pathway figure: The interaction of the lipid pathway with other signaling pathways for the regulation of pluripotency
